A KEGG module

Reaction steps
1. (R)-Mevalonate => Mevalonyl-CoA. (R)-Mevalonate <=> Mevalonyl-CoA (R13751); catalysed by mevalonyl-CoA ligase (SIDI, K22149).
2. Mevalonyl-CoA => Anhydromevalonyl-CoA. Mevalonyl-CoA <=> Anhydromevalonyl-CoA + H2O (R13752); catalysed by mevalonyl-CoA hydratase (SIDH, K22150).
3. New starting compound: L-Ornithine => N5-Hydroxy-L-ornithine. L-Ornithine + NADH + H+ + Oxygen <=> N5-Hydroxy-L-ornithine + NAD+ + H2O (R10790, EC 1.14.13.196); catalysed by L-ornithine N5-monooxygenase (pvdA, SIDA, K10531). Alternatively: L-Ornithine + NADPH + H+ + Oxygen <=> N5-Hydroxy-L-ornithine + NADP+ + H2O (R10789, EC 1.14.13.195, 1.14.13.196); catalysed by L-ornithine N5-monooxygenase (pvdA, SIDA, K10531).
4. Anhydromevalonyl-CoA + N5-Hydroxy-L-ornithine => N5-Anhydromevalonyl-N5-hydroxy-L-ornithine. N5-Hydroxy-L-ornithine + Anhydromevalonyl-CoA <=> N5-Anhydromevalonyl-N5-hydroxy-L-ornithine + CoA (R13753, EC 2.3.1.-); catalysed by N5-hydroxy-L-ornithine N5-transacylase (SIDF, K22151).
5. N5-Anhydromevalonyl-N5-hydroxy-L-ornithine => Fusarinine C. 3 N5-Anhydromevalonyl-N5-hydroxy-L-ornithine <=> Fusarinine C (R13754); catalysed by fusarinine C synthase (SIDD, K22152).

Required orthologs, block by block
1. mevalonyl-CoA ligase (SIDI, K22149)
2. mevalonyl-CoA hydratase (SIDH, K22150)
3. L-ornithine N5-monooxygenase (pvdA, SIDA, K10531)
4. N5-hydroxy-L-ornithine N5-transacylase (SIDF, K22151)
5. fusarinine C synthase (SIDD, K22152)

Logical definition
K22149 K22150 K10531 K22151 K22152

Organisms with the complete set
* 20 genomes: Fungi 20
* Including Thermothelomyces thermophilus, Thermochaetoides thermophila, Remersonia thermophila, Trichoderma reesei QM6a, Trichoderma reesei RUT C-30, Sclerotinia sclerotiorum

The module described above: Fusarinine C biosynthesis, ornithine => fusarinine C
KEGG module M01071
Class: Pathway modules > Biosynthesis of other secondary metabolites > Biosynthesis of other fungal compounds

Pathways
* Biosynthesis of various siderophores (map00975)
* Metabolic pathways (map01100)
* Biosynthesis of secondary metabolites (map01110)

References
* Schrettl M et al. Distinct roles for intra- and extracellular siderophores during Aspergillus fumigatus infection. PLoS Pathog 3:1195-207 (2007) doi:10.1371/journal.ppat.0030128
* Yasmin S et al. Mevalonate governs interdependency of ergosterol and siderophore biosyntheses in the fungal pathogen Aspergillus fumigatus. Proc Natl Acad Sci U S A 109:E497-504 (2012) doi:10.1073/pnas.1106399108
